Slc22a14 (MGI:MGI:2685974)
GO-CAM causal activity model. Organism: Mus musculus.

Annotated activities:
- Slc22a14 acts causally upstream of or within flagellated sperm motility (occurs in sperm) [PMID 27811987]
- Slc22a14 acts causally upstream of or within sperm capacitation (occurs in sperm) [PMID 27811987]
Other statements:
- Slc22a14 (located in sperm principal piece (part of sperm)) [PMID 27811987]